Left side:
- N-(hexadecanoyl)-sphing-4-enine-1-phosphocholine [N-hexadecanoylsphingosine-1-phosphocholine]: CHEBI:78646; formula C39H79N2O6P, charge 0; SMILES CCCCCCCCCCCCC/C=C/[C@@H](O)[C@H](COP(=O)([O-])OCC[N+](C)(C)C)NC(=O)CCCCCCCCCCCCCCC
- H2O [water]: CHEBI:15377; formula H2O, charge 0; SMILES O
Right side:
- N-hexadecanoylsphing-4-enine [N-hexadecanoylsphingosine]: CHEBI:72959; formula C34H67NO3, charge 0; SMILES CCCCCCCCCCCCC/C=C/[C@@H](O)[C@H](CO)NC(=O)CCCCCCCCCCCCCCC
- phosphocholine [choline phosphate(1−)]: CHEBI:295975; formula C5H13NO4P, charge -1; SMILES C[N+](C)(C)CCOP(=O)([O-])[O-]
- H(+) [hydron]: CHEBI:15378; formula H, charge 1; SMILES [H+]
Reaction SMILES (left to right): CCCCCCCCCCCCC/C=C/[C@@H](O)[C@H](COP(=O)([O-])OCC[N+](C)(C)C)NC(=O)CCCCCCCCCCCCCCC.[H]O[H]>>CCCCCCCCCCCCC/C=C/[C@@H](O)[C@H](CO)NC(=O)CCCCCCCCCCCCCCC.C[N+](C)(C)CCOP(=O)([O-])[O-].[H+]
Status: approved, chemically balanced.

Enzymes curated in Swiss-Prot (5 proteins, 4 organisms):
- Mus musculus (Mouse): Smpd5, Sphingomyelin phosphodiesterase 5 (D6MZJ6; physiological direction left-to-right; experimental; PMID:20378533); Smpd3, Sphingomyelin phosphodiesterase 3 (Q9JJY3; physiological direction left-to-right; experimental; PMID:21550973)
- Danio rerio (Zebrafish) (Brachydanio rerio): smpd5, Sphingomyelin phosphodiesterase 5 (F1QG30; physiological direction left-to-right; by similarity)
- Homo sapiens (Human): SMPD3, Sphingomyelin phosphodiesterase 3 (Q9NY59; physiological direction left-to-right; by similarity)
- Rattus norvegicus (Rat): Smpd3, Sphingomyelin phosphodiesterase 3 (O35049; physiological direction left-to-right; by similarity)

Literature: PMID:20378533, PMID:21550973

These participants make up RHEA:45644: N-(hexadecanoyl)-sphing-4-enine-1-phosphocholine + H2O = N-hexadecanoylsphing-4-enine + phosphocholine + H(+)
